MRX10 (SGD:S000002690)
GO-CAM causal activity model. Organism: Saccharomyces cerevisiae S288C.

Annotated activities:
- MRX10 has no recorded molecular function [GO_REF:0000015]
- MRX10 has no recorded biological process [GO_REF:0000015]
Other statements:
- MRX10 (located in mitochondrial inner membrane) [PMID 23022099]